# KL
Organism: Homo sapiens
Identifier: Q9UEF7
Protein name: Klotho

Regulation collected from pathway and interaction resources:
FGF23 (Fibroblast growth factor 23) acts on KL [CellTalkDB, HINT, connectomeDB2020; PMID 30451736, 29342138, 37286607, 30605400]
FGFR1 (Fibroblast growth factor receptor 1) acts on KL [Cellinker, HINT, KEGG; PMID 32589946, 29342138, 37286607]
FGFR3 (Fibroblast growth factor receptor 3) acts on KL [Cellinker, HINT; PMID 32589946, 37286607]
FGFR4 (Fibroblast growth factor receptor 4) acts on KL [Cellinker, HINT; PMID 32589946, 37286607]
Signalling regulators without a cited paper, each activates KL: PPARG, PTH [Wang]
ESR1 (Estrogen receptor) regulates transcription of KL [HTRIdb; PMID 18414489]
HMGA1 (High mobility group protein HMG-I/HMG-Y) induces transcription of KL [ExTRI, TRRUST, DoRothEA confidence D; PMID 15378028]
hsa-miR-199a-5p targets the mRNA of KL [miRTarBase; PMID 24655788]
hsa-miR-34a* targets the mRNA of KL [miRTarBase; PMID 33438362]

Intercellular roles and location: adhesion, cell adhesion, cell surface, cell surface enzyme, cell surface ligand, extracellular, intracellular, ligand, ligand regulator, plasma membrane, plasma membrane transmembrane, receptor regulator, secreted, transmembrane, transmembrane predicted
NetPath pathways: Wnt